SCO5283 regulon
Streptomyces coelicolor A3(2), Abasy Atlas

Activated targets (235):
- SCO4595: weak evidence
- SCO2962: weak evidence
- SCO2961: weak evidence
- SCO0028: weak evidence
- SCO3263: weak evidence
- SCO0382: weak evidence
- SCO7331: weak evidence
- SCO7330: weak evidence
- eno2 (SCO7638): weak evidence
- SCO6658: weak evidence
- SCO6657: weak evidence
- SCO6428: weak evidence
- SCO7290: weak evidence
- SCO6724: weak evidence
- SCO2686: weak evidence
- SCO1067: weak evidence
- SCO7747: weak evidence
- SCO1661, glycerol-3-phosphate dehydrogenase: weak evidence
- sigB (SCO0600), RNA polymerase sigma factor sig8: weak evidence
- SCO7442: weak evidence
- SCO7446: weak evidence
- cysH (SCO6100): weak evidence
- SCO2383: weak evidence
- SCO1963: weak evidence
- SCO4030: weak evidence
- SCO2315: weak evidence
- SCO6513: weak evidence
- SCO6511: weak evidence
- SCO6516: weak evidence
- SCO6091: weak evidence
- SCO6514: weak evidence
- SCO6515: weak evidence
- SCO7393: weak evidence
- SCO7392: weak evidence
- SCO7646: weak evidence
- SCO2426: weak evidence
- SCO5284: weak evidence
- SCO7412: weak evidence
- SCO0601: weak evidence
- tal1 (SCO6662): weak evidence
- SCO6508: weak evidence
- SCO0785: weak evidence
- SCO0784: weak evidence
- SCO0786: weak evidence
- SCO2453: weak evidence
- SCO3857: weak evidence
- SCO0733: weak evidence
- SCO2210, glutamine synthetase: weak evidence
- SCO6008: weak evidence
- SCO6009: weak evidence
- SCO6220: weak evidence
- SCO3075: weak evidence
- zwf (SCO6661): weak evidence
- SCO7325, anti-sigma factor antagonist: weak evidence
- SCO6520, RNA polymerase sigma factor: weak evidence
- SCO7511: weak evidence
- SCO1077: weak evidence
- SCO7199: weak evidence
- SCO7210: weak evidence
- SCO7211: weak evidence
- SCO5957: weak evidence
- gvpA1 (SCO6500): weak evidence
- SCO1679: weak evidence
- SCO5255: weak evidence
- SCO5256: weak evidence
- SCO7275: weak evidence
- SCO0776: weak evidence
- SCO0777: weak evidence
- SCO0778: weak evidence
- SCO0779: weak evidence
- SCO0679: weak evidence
- SCO0678: weak evidence
- SCO3959: weak evidence
- SCO3958: weak evidence
- SCO3957: weak evidence
- SCO3956: weak evidence
- SCO2254: weak evidence
- SCO1911: weak evidence
- SCO0072: weak evidence
- SCO4029: weak evidence
- SCO4799: weak evidence
- SCO4796: weak evidence
- SCO6708: weak evidence
- SCO7381: weak evidence
- gylR (SCO1658), glycerol operon regulatory protein: weak evidence
- SCO7311: weak evidence
- SCO7259: weak evidence
- SCO7315: weak evidence
- SCO7314, RNA polymerase sigma factor: weak evidence
- SCO2848: weak evidence
- SCO2849, hypothetical protein: weak evidence
- SCO2025, glutamate synthase subunit beta: weak evidence
- SCO5423: weak evidence
- SCO7423: weak evidence
- SCO2845: weak evidence
- SCO2846: weak evidence
- SCO2847: weak evidence
- SCO6499: weak evidence
- SCO6497: weak evidence
- SCO6496: weak evidence
- SCO6494: weak evidence
- SCO0386: weak evidence
- SCO0381: weak evidence
- SCO0790: weak evidence
- pgi1 (SCO6659): weak evidence
- SCO1641: weak evidence
- SCO0335: weak evidence
- SCO2591: weak evidence
- SCO7288: weak evidence
- SCO0897: weak evidence
- SCO0896: weak evidence
- dpsA (SCO0596), DNA-binding protein: weak evidence
- SCO6108: weak evidence
- SCO7267: weak evidence
- SCO7186: weak evidence
- SCO6219: weak evidence
- SCO2831: weak evidence
- SCO2830: weak evidence
- SCO0698: weak evidence
- SCO0693: weak evidence
- SCO0690: weak evidence
- orfA (SCO0597): weak evidence
- SCO1682: weak evidence
- SCO1681: weak evidence
- SCO1680: weak evidence
- SCO0666, catalase: weak evidence
- SCO2791: weak evidence
- SCO6706: weak evidence
- SCO2886: weak evidence
- SCO4104: weak evidence
- SCO5515: weak evidence
- SCO6899: weak evidence
- add2 (SCO7268): weak evidence
- SCO0595: weak evidence
- SCO3995: weak evidence
- SCO0231: weak evidence
- SCO6543: weak evidence
- SCO6545: weak evidence
- SCO6544: weak evidence
- SCO2231, maltose-binding protein: weak evidence
- SCO2230, maltose permease: weak evidence
- glnA (SCO2198), glutamine synthetase I: weak evidence
- SCO7312: weak evidence
- SCO6744: weak evidence
- SCO0844: weak evidence
- SCO0845: weak evidence
- SCO3053: weak evidence
- SCO6660: weak evidence
- SCO6663: weak evidence
- SCO5436: weak evidence
- SCO7289: weak evidence
- SCO7536: weak evidence
- SCO7821: weak evidence
- SCO1405: weak evidence
- SCO1406: weak evidence
- SCO0836: weak evidence
- SCO0832: weak evidence
- SCO0831: weak evidence
- SCO7238: weak evidence
- SCO7236: weak evidence
- SCO7237: weak evidence
- SCO0393: weak evidence
- ptsH (SCO5841), phosphocarrier protein HPr: weak evidence
- SCO1710: weak evidence
- SCO3972: weak evidence
- SCO4004: weak evidence
- SCO7431: weak evidence
- SCO4005: weak evidence
- SCO0577: weak evidence
- SCO0572: weak evidence
- SCO0573: weak evidence
- SCO0571: weak evidence
- SCO2372: weak evidence
- gvpJ1 (SCO6505): weak evidence
- SCO6023: weak evidence
- SCO6020: weak evidence
- SCO6021: weak evidence
- SCO6024: weak evidence
- SCO6025: weak evidence
- SCO6965: weak evidence
- SCO6964: weak evidence
- SCO4049: weak evidence
- SCO5655: weak evidence
- SCO6509: weak evidence
- SCO6504: weak evidence
- SCO6507: weak evidence
- SCO6506: weak evidence
- SCO6501, gas vesicle synthesis protein: weak evidence
- SCO0278: weak evidence
- SCO6503: weak evidence
- SCO6502: weak evidence
- SCO6270: weak evidence
- SCO5578: weak evidence
- SCO0973: weak evidence
- SCO6685, two-component system response regulator: weak evidence
- SCO7276: weak evidence
- SCO7379: weak evidence
- SCO7378: weak evidence
- SCO7371: weak evidence
- SCO7373: weak evidence
- SCO7374: weak evidence
- SCO7377: weak evidence
- SCO7376: weak evidence
- SCO7018: weak evidence
- SCO2828: weak evidence
- SCO2829: weak evidence
- SCO0686: weak evidence
- SCO0750: weak evidence
- SCO2483: weak evidence
- SCO7475: weak evidence
- SCO0129: weak evidence
- SCO3281: weak evidence
- SCO4982: weak evidence
- SCO4986: weak evidence
- SCO4985: weak evidence
- SCO1621: weak evidence
- SCO1620: weak evidence
- SCO0722: weak evidence
- SCO0721: weak evidence
- SCO1335: weak evidence
- SCO3198: weak evidence
- SCO1334: weak evidence
- SCO4987: weak evidence
- gap (SCO1947): weak evidence
- SCO3197: weak evidence
- SCO3196: weak evidence
- SCO6011: weak evidence
- SCO6010: weak evidence
- SCO2342: weak evidence
- SCO6019: weak evidence
- SCO2228: weak evidence
- SCO2346: weak evidence
- SCO2345: weak evidence
- SCO4859: weak evidence
- SCO4917: weak evidence

Repressed targets (168):
- SCO4328: weak evidence
- SCO6552: weak evidence
- SCO6129: weak evidence
- SCO5400: weak evidence
- SCO6424: weak evidence
- SCO6423: weak evidence
- SCO2766: weak evidence
- SCO0863: weak evidence
- SCO3362: weak evidence
- SCO0864: weak evidence
- SCO2819: weak evidence
- SCO3967: weak evidence
- SCO0314: weak evidence
- SCO0315: weak evidence
- SCO1967: weak evidence
- SCO1968, secreted hydrolase: weak evidence
- SCO0165: weak evidence
- SCO0167: weak evidence
- SCO0166: weak evidence
- SCO1200: weak evidence
- SCO0213: weak evidence
- SCO0212: weak evidence
- SCO1563: weak evidence
- SCO5416: weak evidence
- SCO0219: weak evidence
- SCO0188, methylesterase: weak evidence
- SCO6163: weak evidence
- SCO6161: weak evidence
- SCO6160: weak evidence
- SCO6167: weak evidence
- SCO6166: weak evidence
- SCO6165: weak evidence
- SCO6164: weak evidence
- SCO7643: weak evidence
- SCO7644: weak evidence
- SCO0860: weak evidence
- SCO0861: weak evidence
- SCO0862: weak evidence
- SCO1293: weak evidence
- SCO1294: weak evidence
- SCO0866: weak evidence
- SCO2589: weak evidence
- SCO5283: weak evidence
- SCO5282: weak evidence
- SCO1741: weak evidence
- SCO5047: weak evidence
- SCO1428: weak evidence
- SCO4226: weak evidence
- SCO1733: weak evidence
- SCO1732: weak evidence
- allB (SCO6247): weak evidence
- kbl (SCO6800): weak evidence
- SCO0255: weak evidence
- SCO3777: weak evidence
- SCO3776: weak evidence
- SCO0130: weak evidence
- SCO0131: weak evidence
- kynU (SCO3645): weak evidence
- SCO2978: weak evidence
- SCO6130: weak evidence
- SCO6131: weak evidence
- SCO2776: weak evidence
- SCO2777: weak evidence
- SCO2774: weak evidence
- SCO2773: weak evidence
- SCO5415: weak evidence
- SCO2778: weak evidence
- SCO2779: weak evidence
- whiD (SCO4767): weak evidence
- SCO6731: weak evidence
- SCO4800: weak evidence
- SCO7693: weak evidence
- SCO6203: weak evidence
- SCO0170: weak evidence
- SCO5776: weak evidence
- SCO0209: weak evidence
- SCO0196, hypothetical protein: weak evidence
- SCO3604: weak evidence
- SCO6170: weak evidence
- SCO6171: weak evidence
- SCO6172: weak evidence
- SCO6173: weak evidence
- SCO6174: weak evidence
- SCO4974: weak evidence
- SCO4973: weak evidence
- SCO4970: weak evidence
- SCO4971: weak evidence
- SCO6703: weak evidence
- SCO1138: weak evidence
- SCO6700: weak evidence
- SCO4471: weak evidence
- SCO0859: weak evidence
- SCO6382: weak evidence
- SCO5994: weak evidence
- SCO4503: weak evidence
- mqnB (SCO4327): weak evidence
- SCO1431: weak evidence
- SCO3603: weak evidence
- SCO7221: weak evidence
- SCO7040: weak evidence
- SCO2590: weak evidence
- SCO0568: weak evidence
- SCO1317: weak evidence
- SCO4930: weak evidence
- SCO5399: weak evidence
- SCO5398: weak evidence
- SCO6701: weak evidence
- SCO2067: weak evidence
- ramS (SCO6682), hypothetical protein: weak evidence
- SCO6699: weak evidence
- SCO7261: weak evidence
- SCO4972: weak evidence
- SCO6211: weak evidence
- SCO6210: weak evidence
- SCO6213: weak evidence
- SCO6212: weak evidence
- SCO7612: weak evidence
- comB (SCO7611): weak evidence
- SCO5261: weak evidence
- alc (SCO6248): weak evidence
- SCO5308: weak evidence
- SCO2400: weak evidence
- SCO7384: weak evidence
- SCO6702: weak evidence
- SCO2249: weak evidence
- SCO1900: weak evidence
- SCO1901: weak evidence
- SCO1902: weak evidence
- SCO1224: weak evidence
- SCO1223: weak evidence
- SCO1222: weak evidence
- SCO4863: weak evidence
- SCO2622: weak evidence
- SCO2628: weak evidence
- SCO2629: weak evidence
- SCO3051: weak evidence
- SCO2055: weak evidence
- SCO7053: weak evidence
- SCO3800: weak evidence
- SCO5237: weak evidence
- SCO1898: weak evidence
- SCO0403: weak evidence
- SCO6162: weak evidence
- SCO4227: weak evidence
- SCO7692: weak evidence
- SCO5970: weak evidence
- SCO6209: weak evidence
- SCO2494: weak evidence
- pckG (SCO4979): weak evidence
- SCO0758: weak evidence
- SCO1459: weak evidence
- SCO0753: weak evidence
- SCO0756: weak evidence
- SCO0757: weak evidence
- SCO0754: weak evidence
- SCO0755: weak evidence
- SCO6475: weak evidence
- SCO6473: weak evidence
- SCO6472: weak evidence
- SCO0432: weak evidence
- SCO3328, hypothetical protein: weak evidence
- SCO4070: weak evidence
- SCO4980: weak evidence
- SCO7490: weak evidence
- SCO0729: weak evidence
- hpd (SCO2927), 4-hydroxyphenylpyruvate dioxygenase: weak evidence
- SCO1899: weak evidence
- SCO1897: weak evidence
